Pathway figure: Novel perspectives on the therapeutic role of cryptotanshinone in the management of stem cell behaviors for high-incidence diseases
Paper: Novel perspectives on the therapeutic role of cryptotanshinone in the management of stem cell behaviors for high-incidence diseases. Xiaomeng Guo, et al. Front Pharmacol. 2022;13:971444. PMC9420941, F6

Caption: Representative scheme illustrating CTS’s inhibitory role in the proliferation of LNCaP TICs by regulating the Wnt signaling pathway for the treatment of prostatic cancer.
